Participants:
- 1-hexadecanoyl-sn-glycero-3-phosphoethanolamine [1-hexadecanoyl-sn-glycero-3-phosphoethanolamine zwitterion]: CHEBI:73004; formula C21H44NO7P, charge 0; SMILES CCCCCCCCCCCCCCCC(=O)OC[C@@H](O)COP(=O)([O-])OCC[NH3+]
- hexadecanoyl-CoA [palmitoyl-CoA(4−)]: CHEBI:57379; formula C37H62N7O17P3S, charge -4; SMILES CCCCCCCCCCCCCCCC(=O)SCCNC(=O)CCNC(=O)[C@H](O)C(C)(C)COP(=O)([O-])OP(=O)([O-])OC[C@H]1O[C@@H](n2cnc3c(N)ncnc32)[C@H](O)[C@@H]1OP(=O)([O-])[O-]
- 1,2-dihexadecanoyl-sn-glycero-3-phosphoethanolamine [1,2-dihexadecanoyl-sn-glycero-3-phosphoethanolamine zwitterion]: CHEBI:73005; formula C37H74NO8P, charge 0; SMILES CCCCCCCCCCCCCCCC(=O)OC[C@H](COP(=O)([O-])OCC[NH3+])OC(=O)CCCCCCCCCCCCCCC
- CoA [coenzyme A(4−)]: CHEBI:57287; formula C21H32N7O16P3S, charge -4; SMILES CC(C)(COP(=O)([O-])OP(=O)([O-])OC[C@H]1O[C@@H](n2cnc3c(N)ncnc32)[C@H](O)[C@@H]1OP(=O)([O-])[O-])[C@@H](O)C(=O)NCCC(=O)NCCS
Reaction SMILES (left to right): CCCCCCCCCCCCCCCC(=O)OC[C@@H](O)COP(=O)([O-])OCC[NH3+].CCCCCCCCCCCCCCCC(=O)SCCNC(=O)CCNC(=O)[C@H](O)C(C)(C)COP(=O)([O-])OP(=O)([O-])OC[C@H]1O[C@@H](N2C=NC3=C2N=CN=C3N)[C@H](O)[C@@H]1OP(=O)([O-])[O-]>>[H][C@@](COC(=O)CCCCCCCCCCCCCCC)(COP(=O)([O-])OCC[NH3+])OC(=O)CCCCCCCCCCCCCCC.CC(C)(COP(=O)([O-])OP(=O)([O-])OC[C@H]1O[C@@H](N2C=NC3=C2N=CN=C3N)[C@H](O)[C@@H]1OP(=O)([O-])[O-])[C@@H](O)C(=O)NCCC(=O)NCCS
Status: approved, chemically balanced.

These participants make up RHEA:36007: 1-hexadecanoyl-sn-glycero-3-phosphoethanolamine + hexadecanoyl-CoA = 1,2-dihexadecanoyl-sn-glycero-3-phosphoethanolamine + CoA
